Ligand: Has2
Organism: Mus musculus
Protein name: Hyaluronan synthase 2

Receptors in cell-cell communication lists:
- Hmmr (Hyaluronan mediated motility receptor): listed by Baccin 2020, Cain 2020, CellTalkDB, LIANA mouse consensus, NicheNet v1, OmniPath ligrecextra, Skelly 2018; stimulation; membrane ligand; curators' verdict: not expressed; PMID 1376732
- Cd44 (CD44 antigen): listed by Baccin 2020, Cain 2020, CellTalkDB, LIANA mouse consensus, NicheNet v1, Skelly 2018; membrane ligand; curators' verdict: not expressed; PMID 1694723
- A2APM2: listed by OmniPath ligrecextra; stimulation; PMID 1694723